A human gene variant entry

[Variations]
* mutations; OmimVar: 190370

[Networks]
* Cornified envelope formation (nt06545)

[Diseases]
* Uncombable hair syndrome (H01796)

The variant described above: TCHH mutation
KEGG variant 7062v1, Homo sapiens
Type: Loss of function
Gene: TCHH  trichohyalin

[References]
* U Basmanav FB et al. Mutations in Three Genes Encoding Proteins Involved in Hair Shaft Formation Cause Uncombable Hair Syndrome. Am J Hum Genet 99:1292-1304 (2016) doi:10.1016/j.ajhg.2016.10.004
